# GTF2I (general transcription factor IIi)

Organism: Homo sapiens
Source: CollecTRI2
Regulator class: DNA-binding transcription factor
Content: signed links from curated resources and from text mining of abstracts (ExTRI2); counts in brackets are statements of an increase or a decrease

Activated targets (22):
- LHCGR (luteinizing hormone/choriogonadotropin receptor): ExTRI2; PMID 15677713
- DNMT1 (DNA methyltransferase 1): ExTRI2; PMID 28657656, 24875474
- IGHD (immunoglobulin heavy constant delta): ExTRI2 (2 up, 0 down); PMID 16738337, 21549311, 19214191
- CCND1 (cyclin D1): ExTRI2 (3 up, 0 down); PMID 16314517, 21503958, 19182516
- FOS (Fos proto-oncogene, AP-1 transcription factor subunit): ExTRI2, SIGNOR (26 up, 0 down); PMID 16611241, 9584171, 10648599, 31900622, 17976384, 11934902, 11313464, 19701889 and 5 more
- EFR3A (EFR3 homolog A): ExTRI2; PMID 24875474
- HSPA5 (heat shock protein family A (Hsp70) member 5): ExTRI2, TRRUST, SIGNOR (18 up, 0 down); PMID 19097122, 21503958, 15664986, 18840615, 11287625, 24933421, 25527500
- CDKN1A (cyclin dependent kinase inhibitor 1A): ExTRI2; PMID 17312101
- ID1 (inhibitor of DNA binding 1): ExTRI2; PMID 19424179
- BRCA1 (BRCA1 DNA repair associated): ExTRI2; PMID 21407215
- FAT1 (FAT atypical cadherin 1): ExTRI2 (3 up, 0 down); PMID 37707678
- LTA (lymphotoxin alpha): ExTRI2; PMID 23547113
- DUX4 (double homeobox 4): ExTRI2; PMID 37713484
- PITPNA (phosphatidylinositol transfer protein alpha): ExTRI2 (2 up, 0 down); PMID 9671454
- SRF (serum response factor): ExTRI2; PMID 26589769
- SIRT1 (sirtuin 1): ExTRI2, TRRUST, DoRothEA_A (3 up, 0 down); PMID 21407215
- GSC (goosecoid homeobox): SIGNOR (2 up, 0 down); PMID 16611241
- IL6 (interleukin 6): ExTRI2; PMID 34036345
- CDKN1B (cyclin dependent kinase inhibitor 1B): ExTRI2; PMID 17312101
- BCL2 (BCL2 apoptosis regulator): ExTRI2; PMID 21503958
- KDR (kinase insert domain receptor): ExTRI2 (8 up, 2 down); PMID 15941713, 9915861, 19242469
- ATF3 (activating transcription factor 3): ExTRI2; PMID 24875474

Repressed targets (10):
- AKAP12 (A-kinase anchoring protein 12): ExTRI2 (0 up, 2 down); PMID 20568114
- BDNF (brain derived neurotrophic factor): ExTRI2; PMID 26216516
- CCR7 (C-C motif chemokine receptor 7): ExTRI2; PMID 32544250
- CDK4 (cyclin dependent kinase 4): ExTRI2; PMID 37707678
- FOXM1 (forkhead box M1): ExTRI2; PMID 37707678
- GLI2 (GLI family zinc finger 2): ExTRI2 (0 up, 3 down); PMID 32544250
- HBB (hemoglobin subunit beta): ExTRI2 (0 up, 2 down); PMID 33101065, 16943425, 12582249
- PIK3R1 (phosphoinositide-3-kinase regulatory subunit 1): ExTRI2; PMID 26216516
- PTGS2 (prostaglandin-endoperoxide synthase 2): ExTRI2 (0 up, 2 down); PMID 32034314
- TRPC3 (transient receptor potential cation channel subfamily C member 3): ExTRI2 (1 up, 3 down); PMID 17023658, 31165168, 30120731, 22566418

Targets with no sign in the literature, given a positive sign by the database's default rules (30):
- ADM (adrenomedullin): ExTRI2; PMID 37576155
- AMH (anti-Mullerian hormone): ExTRI2; PMID 10993829
- BTK (Bruton tyrosine kinase): ExTRI2; PMID 9012831
- CALB1 (calbindin 1): ExTRI2; PMID 26260319
- CBLB (Cbl proto-oncogene B): ExTRI2; PMID 37576155
- CCND2 (cyclin D2): ExTRI2; PMID 16055503
- CCND3 (cyclin D3): ExTRI2; PMID 16055503
- CDC27 (cell division cycle 27): ExTRI2; PMID 28657656
- CDKN1C (cyclin dependent kinase inhibitor 1C): ExTRI2; PMID 28657656
- CFDP1 (chromatin remodeling protein CFDP1): ExTRI2; PMID 23145914, 20500075
- DLX1 (distal-less homeobox 1): ExTRI2; PMID 20702565
- DNAAF4 (dynein axonemal assembly factor 4): TRRUST; PMID 18445785
- E2F2 (E2F transcription factor 2): ExTRI2, NTNU Curated; PMID 16055503
- EGR3 (early growth response 3): ExTRI2; PMID 32544250
- ELK1 (ETS transcription factor ELK1): ExTRI2; PMID 26589769
- HDAC1 (histone deacetylase 1): ExTRI2; PMID 28657656
- IL17A (interleukin 17A): ExTRI2; PMID 31144366
- IL21R (interleukin 21 receptor): ExTRI2; PMID 37713154
- NCF1 (neutrophil cytosolic factor 1): ExTRI2; PMID 11827466
- NSD1 (nuclear receptor binding SET domain protein 1): ExTRI2; PMID 23145914, 20500075
- OXT (oxytocin/neurophysin I prepropeptide): ExTRI2; PMID 28424317
- PDIA4 (protein disulfide isomerase family A member 4): ExTRI2; PMID 11287625
- PRKCB (protein kinase C beta): ExTRI2; PMID 19182516
- RAB35 (RAB35, member RAS oncogene family): ExTRI2; PMID 34275689
- SEC23A (SEC23 homolog A, COPII component): ExTRI2; PMID 23145914, 20500075
- SMAD4 (SMAD family member 4): ExTRI2; PMID 35716259
- SMOC2 (SPARC related modular calcium binding 2): ExTRI2; PMID 36698376
- TGFB1 (transforming growth factor beta 1): ExTRI2; PMID 32544250
- TRAF1 (TNF receptor associated factor 1): ExTRI2; PMID 24952347
- XDH (xanthine dehydrogenase): ExTRI2; PMID 9592172
